Csrp3 (MGI:MGI:1330824)
Organism: Mus musculus
Type: Gene Ontology causal activity model

Annotated activities:
- Csrp3 has MRF binding [sequence orthology: GO_REF:0000008]
- Csrp3 has RNA polymerase II-specific DNA-binding transcription factor binding [sequence orthology: GO_REF:0000008]
- Csrp3 acts causally upstream of or within positive regulation of transcription by RNA polymerase II [sequence orthology: GO_REF:0000008]
- Csrp3 acts causally upstream of or within positive regulation of myoblast differentiation [sequence orthology: GO_REF:0000008]
- Csrp3 acts causally upstream of or within insulin receptor signaling pathway [mutant phenotype: PMID 29634311]
- Csrp3 acts causally upstream of or within heart development [genetic interaction: PMID 28706255]
- Csrp3 acts causally upstream of or within negative regulation of actin filament severing [sequence orthology: GO_REF:0000008]
- Csrp3 acts causally upstream of or within glucose homeostasis [mutant phenotype: PMID 29634311]
- Csrp3 acts causally upstream of or within positive regulation of myotube differentiation [sequence orthology: GO_REF:0000008]
- Csrp3 acts causally upstream of or within intracellular calcium ion homeostasis (occurs in cardiac muscle cell; occurs in cardiac muscle tissue) [genetic interaction: PMID 10555147]
- Csrp3 acts causally upstream of or within inflammatory response [mutant phenotype: PMID 29634311]
- Csrp3 acts causally upstream of or within positive regulation of actin filament severing [sequence orthology: GO_REF:0000008]
- Csrp3 acts causally upstream of or within regulation of the force of heart contraction [genetic interaction: PMID 10555147]
- Csrp3 acts causally upstream of or within negative regulation of myoblast differentiation [sequence orthology: GO_REF:0000008]
- Csrp3 acts causally upstream of or within T-tubule organization [genetic interaction: PMID 28706255]
- Csrp3 acts causally upstream of or within cardiac muscle tissue development (results in development of cardiac muscle tissue) [genetic interaction: PMID 10555147]
- Csrp3 acts causally upstream of or within phospholipase C/protein kinase C signal transduction [genetic interaction: PMID 27353086]
- Csrp3 acts causally upstream of or within regulation of protein localization to plasma membrane [mutant phenotype: PMID 29634311]
- Csrp3 has protein binding; input Ppp3ca [physical interaction: PMID 15665106]
Other statements:
- Csrp3 (located in Z disc) [direct assay: PMID 15665106]
- Csrp3 (located in cytoplasm) [sequence orthology: GO_REF:0000008]
- Csrp3 (located in nucleus) [sequence orthology: GO_REF:0000008]